manganese chloride (part 20 of 21)
Homo sapiens, Comparative Toxicogenomics Database, MeSH C025340

- [manganese chloride results in increased abundance of Manganese] which results in decreased expression of WDFY3 mRNA (PMID 39836092)
- [[sodium arsenite results in increased abundance of Arsenic] co-treated with [manganese chloride results in increased abundance of Manganese]] results in increased expression of WDR12 mRNA (PMID 39836092)
- [manganese chloride results in increased abundance of Manganese] which results in decreased expression of WDR13 mRNA (PMID 39836092)
- [manganese chloride results in increased abundance of Manganese] which results in increased expression of WDR3 mRNA (PMID 39836092)
- [[sodium arsenite results in increased abundance of Arsenic] co-treated with [manganese chloride results in increased abundance of Manganese]] results in increased expression of WDR3 mRNA (PMID 39836092)
- [[sodium arsenite results in increased abundance of Arsenic] co-treated with [manganese chloride results in increased abundance of Manganese]] results in increased expression of WDR36 mRNA (PMID 39836092)
- [[sodium arsenite results in increased abundance of Arsenic] co-treated with [manganese chloride results in increased abundance of Manganese]] results in decreased expression of WDR41 mRNA (PMID 39836092)
- [manganese chloride results in increased abundance of Manganese] which results in increased expression of WDR47 mRNA (PMID 39836092)
- [[sodium arsenite results in increased abundance of Arsenic] co-treated with [manganese chloride results in increased abundance of Manganese]] results in decreased expression of WDR54 mRNA (PMID 39836092)
- [[sodium arsenite results in increased abundance of Arsenic] co-treated with [manganese chloride results in increased abundance of Manganese]] results in decreased expression of WDR6 mRNA (PMID 39836092)
- [manganese chloride results in increased abundance of Manganese] which results in decreased expression of WDR77 mRNA (PMID 39836092)
- [[sodium arsenite results in increased abundance of Arsenic] co-treated with [manganese chloride results in increased abundance of Manganese]] results in increased expression of WDR89 mRNA (PMID 39836092)
- [manganese chloride results in increased abundance of Manganese] which results in decreased expression of WDR90 mRNA (PMID 39836092)
- [[sodium arsenite results in increased abundance of Arsenic] co-treated with [manganese chloride results in increased abundance of Manganese]] results in decreased expression of WDR90 mRNA (PMID 39836092)
- [[sodium arsenite results in increased abundance of Arsenic] co-treated with [manganese chloride results in increased abundance of Manganese]] results in increased expression of WFIKKN1 mRNA (PMID 39836092)
- [[sodium arsenite results in increased abundance of Arsenic] co-treated with [manganese chloride results in increased abundance of Manganese]] results in increased expression of WIPI1 mRNA (PMID 39836092)
- [[sodium arsenite results in increased abundance of Arsenic] co-treated with [manganese chloride results in increased abundance of Manganese]] results in decreased expression of WLS mRNA (PMID 39836092)
- [manganese chloride results in increased abundance of Manganese] which results in decreased expression of WNK1 mRNA (PMID 39836092)
- [[sodium arsenite results in increased abundance of Arsenic] co-treated with [manganese chloride results in increased abundance of Manganese]] results in decreased expression of WNK4 mRNA (PMID 39836092)
- [[sodium arsenite results in increased abundance of Arsenic] co-treated with [manganese chloride results in increased abundance of Manganese]] results in decreased expression of WNT2B mRNA (PMID 39836092)
- [[sodium arsenite results in increased abundance of Arsenic] co-treated with [manganese chloride results in increased abundance of Manganese]] results in increased expression of WT1 mRNA (PMID 39836092)
- [manganese chloride results in increased abundance of Manganese] which results in decreased expression of WWOX mRNA (PMID 39836092)
- [manganese chloride results in increased abundance of Manganese] which results in increased expression of WWTR1 mRNA (PMID 39836092)
- [[sodium arsenite results in increased abundance of Arsenic] co-treated with [manganese chloride results in increased abundance of Manganese]] results in increased expression of XAB2 mRNA (PMID 39836092)
- [manganese chloride results in increased abundance of Manganese] which results in increased expression of XRCC2 mRNA (PMID 39836092)
- [[sodium arsenite results in increased abundance of Arsenic] co-treated with [manganese chloride results in increased abundance of Manganese]] results in decreased expression of XRCC3 mRNA (PMID 39836092)
- [manganese chloride results in increased abundance of Manganese] which results in decreased expression of XRCC5 mRNA (PMID 39836092)
- [[sodium arsenite results in increased abundance of Arsenic] co-treated with [manganese chloride results in increased abundance of Manganese]] results in decreased expression of XRCC5 mRNA (PMID 39836092)
- [[sodium arsenite results in increased abundance of Arsenic] co-treated with [manganese chloride results in increased abundance of Manganese]] results in decreased expression of XYLT1 mRNA (PMID 39836092)
- [[sodium arsenite results in increased abundance of Arsenic] co-treated with [manganese chloride results in increased abundance of Manganese]] results in increased expression of YAF2 mRNA (PMID 39836092)
- [[sodium arsenite results in increased abundance of Arsenic] co-treated with [manganese chloride results in increased abundance of Manganese]] results in decreased expression of YBEY mRNA (PMID 39836092)
- [manganese chloride results in increased abundance of Manganese] which results in decreased expression of YBX1 mRNA (PMID 39836092)
- [[sodium arsenite results in increased abundance of Arsenic] co-treated with [manganese chloride results in increased abundance of Manganese]] results in decreased expression of YBX1 mRNA (PMID 39836092)
- [[sodium arsenite results in increased abundance of Arsenic] co-treated with [manganese chloride results in increased abundance of Manganese]] results in increased expression of YIF1A mRNA (PMID 39836092)
- [manganese chloride results in increased abundance of Manganese] which results in increased expression of YIF1B mRNA (PMID 39836092)
- [[sodium arsenite results in increased abundance of Arsenic] co-treated with [manganese chloride results in increased abundance of Manganese]] results in increased expression of YIPF6 mRNA (PMID 39836092)
- [manganese chloride results in increased abundance of Manganese] which results in increased expression of YJEFN3 mRNA (PMID 39836092)
- [manganese chloride results in increased abundance of Manganese] which results in decreased expression of YLPM1 mRNA (PMID 39836092)
- [[sodium arsenite results in increased abundance of Arsenic] co-treated with [manganese chloride results in increased abundance of Manganese]] results in decreased expression of YLPM1 mRNA (PMID 39836092)
- [manganese chloride results in increased abundance of Manganese] which results in increased expression of YWHAG mRNA (PMID 39836092)
- [[sodium arsenite results in increased abundance of Arsenic] co-treated with [manganese chloride results in increased abundance of Manganese]] results in increased expression of YWHAG mRNA (PMID 39836092)
- Acetylcysteine inhibits the reaction [[manganese chloride results in increased abundance of Manganese] which results in increased expression of YY1 mRNA] (PMID 34310962)
- Acetylcysteine inhibits the reaction [[manganese chloride results in increased abundance of Manganese] which results in increased expression of YY1 protein] (PMID 34310962)
- alpha-Tocopherol inhibits the reaction [[manganese chloride results in increased abundance of Manganese] which results in increased expression of YY1 mRNA] (PMID 34310962)
- alpha-Tocopherol inhibits the reaction [[manganese chloride results in increased abundance of Manganese] which results in increased expression of YY1 protein] (PMID 34310962)
- Hesperidin inhibits the reaction [[manganese chloride results in increased abundance of Manganese] which results in increased phosphorylation of and affects the localization of YY1 protein] (PMID 34800614)
- IkK-16 compound inhibits the reaction [[manganese chloride results in increased abundance of Manganese] which results in increased expression of YY1 mRNA] (PMID 34310962)
- IkK-16 compound inhibits the reaction [[manganese chloride results in increased abundance of Manganese] which results in increased expression of YY1 protein] (PMID 34310962)
- [manganese chloride results in increased abundance of Manganese] which results in increased expression of YY1 mRNA (PMID 34310962)
- [manganese chloride results in increased abundance of Manganese] which results in increased expression of YY1 protein (PMID 34310962)
- [manganese chloride results in increased abundance of Manganese] which results in increased phosphorylation of and affects the localization of YY1 protein (PMID 34800614)
- silmitasertib inhibits the reaction [[manganese chloride results in increased abundance of Manganese] which results in increased phosphorylation of and affects the localization of YY1 protein] (PMID 34800614)
- [[sodium arsenite results in increased abundance of Arsenic] co-treated with [manganese chloride results in increased abundance of Manganese]] results in decreased expression of ZBED5 mRNA (PMID 39836092)
- [[sodium arsenite results in increased abundance of Arsenic] co-treated with [manganese chloride results in increased abundance of Manganese]] results in decreased expression of ZBTB18 mRNA (PMID 39836092)
- [[sodium arsenite results in increased abundance of Arsenic] co-treated with [manganese chloride results in increased abundance of Manganese]] results in increased expression of ZBTB24 mRNA (PMID 39836092)
- [[sodium arsenite results in increased abundance of Arsenic] co-treated with [manganese chloride results in increased abundance of Manganese]] results in decreased expression of ZBTB25 mRNA (PMID 39836092)
- [[sodium arsenite results in increased abundance of Arsenic] co-treated with [manganese chloride results in increased abundance of Manganese]] results in increased expression of ZBTB38 mRNA (PMID 39836092)
- [[sodium arsenite results in increased abundance of Arsenic] co-treated with [manganese chloride results in increased abundance of Manganese]] results in increased expression of ZBTB39 mRNA (PMID 39836092)
- [[sodium arsenite results in increased abundance of Arsenic] co-treated with [manganese chloride results in increased abundance of Manganese]] results in increased expression of ZBTB40 mRNA (PMID 39836092)
- [[sodium arsenite results in increased abundance of Arsenic] co-treated with [manganese chloride results in increased abundance of Manganese]] results in increased expression of ZBTB43 mRNA (PMID 39836092)
- [[sodium arsenite results in increased abundance of Arsenic] co-treated with [manganese chloride results in increased abundance of Manganese]] results in decreased expression of ZBTB44 mRNA (PMID 39836092)
- [[sodium arsenite results in increased abundance of Arsenic] co-treated with [manganese chloride results in increased abundance of Manganese]] results in increased expression of ZBTB7A mRNA (PMID 39836092)
- [[sodium arsenite results in increased abundance of Arsenic] co-treated with [manganese chloride results in increased abundance of Manganese]] results in increased expression of ZC3H12C mRNA (PMID 39836092)
- [manganese chloride results in increased abundance of Manganese] which results in increased expression of ZC3H18 mRNA (PMID 39836092)
- [[sodium arsenite results in increased abundance of Arsenic] co-treated with [manganese chloride results in increased abundance of Manganese]] results in increased expression of ZC3H3 mRNA (PMID 39836092)
- [[sodium arsenite results in increased abundance of Arsenic] co-treated with [manganese chloride results in increased abundance of Manganese]] results in increased expression of ZCCHC10 mRNA (PMID 39836092)
- [manganese chloride results in increased abundance of Manganese] which results in increased expression of ZCCHC7 mRNA (PMID 39836092)
- [[sodium arsenite results in increased abundance of Arsenic] co-treated with [manganese chloride results in increased abundance of Manganese]] results in increased expression of ZCCHC7 mRNA (PMID 39836092)
- [manganese chloride results in increased abundance of Manganese] which results in increased expression of ZCCHC8 mRNA (PMID 39836092)
- [manganese chloride results in increased abundance of Manganese] which results in increased expression of ZCCHC9 mRNA (PMID 39836092)
- [manganese chloride results in increased abundance of Manganese] which results in decreased expression of ZDBF2 mRNA (PMID 39836092)
- [[sodium arsenite results in increased abundance of Arsenic] co-treated with [manganese chloride results in increased abundance of Manganese]] results in decreased expression of ZDHHC11 mRNA (PMID 39836092)
- [manganese chloride results in increased abundance of Manganese] which results in increased expression of ZDHHC14 mRNA (PMID 39836092)
- [[sodium arsenite results in increased abundance of Arsenic] co-treated with [manganese chloride results in increased abundance of Manganese]] results in increased expression of ZDHHC14 mRNA (PMID 39836092)
- [manganese chloride results in increased abundance of Manganese] which results in increased expression of ZDHHC21 mRNA (PMID 39836092)
- [[sodium arsenite results in increased abundance of Arsenic] co-treated with [manganese chloride results in increased abundance of Manganese]] results in decreased expression of ZDHHC3 mRNA (PMID 39836092)
- [[sodium arsenite results in increased abundance of Arsenic] co-treated with [manganese chloride results in increased abundance of Manganese]] results in increased expression of ZDHHC9 mRNA (PMID 39836092)
- [[sodium arsenite results in increased abundance of Arsenic] co-treated with [manganese chloride results in increased abundance of Manganese]] results in decreased expression of ZFAND2B mRNA (PMID 39836092)
- [[sodium arsenite results in increased abundance of Arsenic] co-treated with [manganese chloride results in increased abundance of Manganese]] results in increased expression of ZFAND5 mRNA (PMID 39836092)
- [manganese chloride results in increased abundance of Manganese] which results in decreased expression of ZFHX4 mRNA (PMID 39836092)
- [[sodium arsenite results in increased abundance of Arsenic] co-treated with [manganese chloride results in increased abundance of Manganese]] results in decreased expression of ZFHX4 mRNA (PMID 39836092)
- [manganese chloride results in increased abundance of Manganese] which results in decreased expression of ZFP3 mRNA (PMID 39836092)
- [manganese chloride results in increased abundance of Manganese] which results in increased expression of ZFP30 mRNA (PMID 39836092)
- [manganese chloride results in increased abundance of Manganese] which results in increased expression of ZFP36 mRNA (PMID 39836092)
- [[sodium arsenite results in increased abundance of Arsenic] co-treated with [manganese chloride results in increased abundance of Manganese]] results in increased expression of ZFP36 mRNA (PMID 39836092)
- [[sodium arsenite results in increased abundance of Arsenic] co-treated with [manganese chloride results in increased abundance of Manganese]] results in decreased expression of ZFP62 mRNA (PMID 39836092)
- [[sodium arsenite results in increased abundance of Arsenic] co-treated with [manganese chloride results in increased abundance of Manganese]] results in increased expression of ZFP64 mRNA (PMID 39836092)
- [manganese chloride results in increased abundance of Manganese] which results in decreased expression of ZFY mRNA (PMID 39836092)
- [manganese chloride results in increased abundance of Manganese] which results in increased expression of ZKSCAN8 mRNA (PMID 39836092)
- [[sodium arsenite results in increased abundance of Arsenic] co-treated with [manganese chloride results in increased abundance of Manganese]] results in increased expression of ZMAT3 mRNA (PMID 39836092)
- [manganese chloride results in increased abundance of Manganese] which results in decreased expression of ZMIZ2 mRNA (PMID 39836092)
- [manganese chloride results in increased abundance of Manganese] which results in increased expression of ZMYM1 mRNA (PMID 39836092)
- [[sodium arsenite results in increased abundance of Arsenic] co-treated with [manganese chloride results in increased abundance of Manganese]] results in decreased expression of ZMYM3 mRNA (PMID 39836092)
- [manganese chloride results in increased abundance of Manganese] which results in decreased expression of ZNF106 mRNA (PMID 39836092)
- [[sodium arsenite results in increased abundance of Arsenic] co-treated with [manganese chloride results in increased abundance of Manganese]] results in decreased expression of ZNF106 mRNA (PMID 39836092)
- [manganese chloride results in increased abundance of Manganese] which results in increased expression of ZNF134 mRNA (PMID 39836092)
- [manganese chloride results in increased abundance of Manganese] which results in increased expression of ZNF138 mRNA (PMID 39836092)
- [[sodium arsenite results in increased abundance of Arsenic] co-treated with [manganese chloride results in increased abundance of Manganese]] results in increased expression of ZNF138 mRNA (PMID 39836092)
- [manganese chloride results in increased abundance of Manganese] which results in increased expression of ZNF160 mRNA (PMID 39836092)
- [manganese chloride results in increased abundance of Manganese] which results in increased expression of ZNF17 mRNA (PMID 39836092)
- [manganese chloride results in increased abundance of Manganese] which results in decreased expression of ZNF174 mRNA (PMID 39836092)
- [manganese chloride results in increased abundance of Manganese] which results in increased expression of ZNF175 mRNA (PMID 39836092)
- [manganese chloride results in increased abundance of Manganese] which results in increased expression of ZNF2 mRNA (PMID 39836092)
- [[sodium arsenite results in increased abundance of Arsenic] co-treated with [manganese chloride results in increased abundance of Manganese]] results in increased expression of ZNF2 mRNA (PMID 39836092)
- [[sodium arsenite results in increased abundance of Arsenic] co-treated with [manganese chloride results in increased abundance of Manganese]] results in increased expression of ZNF211 mRNA (PMID 39836092)
- [manganese chloride results in increased abundance of Manganese] which results in increased expression of ZNF22 mRNA (PMID 39836092)
- [[sodium arsenite results in increased abundance of Arsenic] co-treated with [manganese chloride results in increased abundance of Manganese]] results in increased expression of ZNF223 mRNA (PMID 39836092)
- [manganese chloride results in increased abundance of Manganese] which results in increased expression of ZNF230 mRNA (PMID 39836092)
- [manganese chloride results in increased abundance of Manganese] which results in increased expression of ZNF24 mRNA (PMID 39836092)
- [[sodium arsenite results in increased abundance of Arsenic] co-treated with [manganese chloride results in increased abundance of Manganese]] results in increased expression of ZNF24 mRNA (PMID 39836092)
- [manganese chloride results in increased abundance of Manganese] which results in increased expression of ZNF251 mRNA (PMID 39836092)
- [manganese chloride results in increased abundance of Manganese] which results in increased expression of ZNF267 mRNA (PMID 39836092)
- [manganese chloride results in increased abundance of Manganese] which results in increased expression of ZNF28 mRNA (PMID 39836092)
- [[sodium arsenite results in increased abundance of Arsenic] co-treated with [manganese chloride results in increased abundance of Manganese]] results in increased expression of ZNF28 mRNA (PMID 39836092)
- [[sodium arsenite results in increased abundance of Arsenic] co-treated with [manganese chloride results in increased abundance of Manganese]] results in increased expression of ZNF280B mRNA (PMID 39836092)
- [[sodium arsenite results in increased abundance of Arsenic] co-treated with [manganese chloride results in increased abundance of Manganese]] results in increased expression of ZNF284 mRNA (PMID 39836092)
- [[sodium arsenite results in increased abundance of Arsenic] co-treated with [manganese chloride results in increased abundance of Manganese]] results in increased expression of ZNF286A mRNA (PMID 39836092)
- [[sodium arsenite results in increased abundance of Arsenic] co-treated with [manganese chloride results in increased abundance of Manganese]] results in increased expression of ZNF3 mRNA (PMID 39836092)
- [manganese chloride results in increased abundance of Manganese] which results in decreased expression of ZNF302 mRNA (PMID 39836092)
- [[sodium arsenite results in increased abundance of Arsenic] co-treated with [manganese chloride results in increased abundance of Manganese]] results in increased expression of ZNF320 mRNA (PMID 39836092)
- [manganese chloride results in increased abundance of Manganese] which results in decreased expression of ZNF335 mRNA (PMID 39836092)
- [[sodium arsenite results in increased abundance of Arsenic] co-treated with [manganese chloride results in increased abundance of Manganese]] results in decreased expression of ZNF335 mRNA (PMID 39836092)
- [manganese chloride results in increased abundance of Manganese] which results in increased expression of ZNF33B mRNA (PMID 39836092)
- [manganese chloride results in increased abundance of Manganese] which results in increased expression of ZNF34 mRNA (PMID 39836092)
- [[sodium arsenite results in increased abundance of Arsenic] co-treated with [manganese chloride results in increased abundance of Manganese]] results in increased expression of ZNF34 mRNA (PMID 39836092)
- [[sodium arsenite results in increased abundance of Arsenic] co-treated with [manganese chloride results in increased abundance of Manganese]] results in increased expression of ZNF35 mRNA (PMID 39836092)
- [[sodium arsenite results in increased abundance of Arsenic] co-treated with [manganese chloride results in increased abundance of Manganese]] results in increased expression of ZNF354C mRNA (PMID 39836092)
- [manganese chloride results in increased abundance of Manganese] which results in increased expression of ZNF382 mRNA (PMID 39836092)
- [[sodium arsenite results in increased abundance of Arsenic] co-treated with [manganese chloride results in increased abundance of Manganese]] results in increased expression of ZNF382 mRNA (PMID 39836092)
- [[sodium arsenite results in increased abundance of Arsenic] co-treated with [manganese chloride results in increased abundance of Manganese]] results in increased expression of ZNF384 mRNA (PMID 39836092)
- [[sodium arsenite results in increased abundance of Arsenic] co-treated with [manganese chloride results in increased abundance of Manganese]] results in increased expression of ZNF391 mRNA (PMID 39836092)
- [[sodium arsenite results in increased abundance of Arsenic] co-treated with [manganese chloride results in increased abundance of Manganese]] results in increased expression of ZNF418 mRNA (PMID 39836092)
- [[sodium arsenite results in increased abundance of Arsenic] co-treated with [manganese chloride results in increased abundance of Manganese]] results in increased expression of ZNF419 mRNA (PMID 39836092)
- [[sodium arsenite results in increased abundance of Arsenic] co-treated with [manganese chloride results in increased abundance of Manganese]] results in decreased expression of ZNF428 mRNA (PMID 39836092)
- [manganese chloride results in increased abundance of Manganese] which results in increased expression of ZNF430 mRNA (PMID 39836092)
- [manganese chloride results in increased abundance of Manganese] which results in increased expression of ZNF449 mRNA (PMID 39836092)
- [[sodium arsenite results in increased abundance of Arsenic] co-treated with [manganese chloride results in increased abundance of Manganese]] results in increased expression of ZNF449 mRNA (PMID 39836092)
- [manganese chloride results in increased abundance of Manganese] which results in decreased expression of ZNF460 mRNA (PMID 39836092)
- [manganese chloride results in increased abundance of Manganese] which results in decreased expression of ZNF462 mRNA (PMID 39836092)
- [[sodium arsenite results in increased abundance of Arsenic] co-treated with [manganese chloride results in increased abundance of Manganese]] results in decreased expression of ZNF462 mRNA (PMID 39836092)
- [manganese chloride results in increased abundance of Manganese] which results in increased expression of ZNF468 mRNA (PMID 39836092)
- [[sodium arsenite results in increased abundance of Arsenic] co-treated with [manganese chloride results in increased abundance of Manganese]] results in increased expression of ZNF468 mRNA (PMID 39836092)
- [manganese chloride results in increased abundance of Manganese] which results in increased expression of ZNF473 mRNA (PMID 39836092)
- [[sodium arsenite results in increased abundance of Arsenic] co-treated with [manganese chloride results in increased abundance of Manganese]] results in increased expression of ZNF473 mRNA (PMID 39836092)
- [manganese chloride results in increased abundance of Manganese] which results in increased expression of ZNF486 mRNA (PMID 39836092)
- [[sodium arsenite results in increased abundance of Arsenic] co-treated with [manganese chloride results in increased abundance of Manganese]] results in increased expression of ZNF486 mRNA (PMID 39836092)
- [manganese chloride results in increased abundance of Manganese] which results in increased expression of ZNF488 mRNA (PMID 39836092)
- [manganese chloride results in increased abundance of Manganese] which results in decreased expression of ZNF503 mRNA (PMID 39836092)
- [[sodium arsenite results in increased abundance of Arsenic] co-treated with [manganese chloride results in increased abundance of Manganese]] results in decreased expression of ZNF503 mRNA (PMID 39836092)
- [[sodium arsenite results in increased abundance of Arsenic] co-treated with [manganese chloride results in increased abundance of Manganese]] results in increased expression of ZNF507 mRNA (PMID 39836092)
- [manganese chloride results in increased abundance of Manganese] which results in increased expression of ZNF546 mRNA (PMID 39836092)
- [[sodium arsenite results in increased abundance of Arsenic] co-treated with [manganese chloride results in increased abundance of Manganese]] results in increased expression of ZNF562 mRNA (PMID 39836092)
- [[sodium arsenite results in increased abundance of Arsenic] co-treated with [manganese chloride results in increased abundance of Manganese]] results in increased expression of ZNF57 mRNA (PMID 39836092)
- [manganese chloride results in increased abundance of Manganese] which results in increased expression of ZNF584 mRNA (PMID 39836092)
- [[sodium arsenite results in increased abundance of Arsenic] co-treated with [manganese chloride results in increased abundance of Manganese]] results in increased expression of ZNF584 mRNA (PMID 39836092)
- [manganese chloride results in increased abundance of Manganese] which results in increased expression of ZNF594 mRNA (PMID 39836092)
- [[sodium arsenite results in increased abundance of Arsenic] co-treated with [manganese chloride results in increased abundance of Manganese]] results in increased expression of ZNF594 mRNA (PMID 39836092)
- [manganese chloride results in increased abundance of Manganese] which results in increased expression of ZNF595 mRNA (PMID 39836092)
- [manganese chloride results in increased abundance of Manganese] which results in decreased expression of ZNF609 mRNA (PMID 39836092)
- [[sodium arsenite results in increased abundance of Arsenic] co-treated with [manganese chloride results in increased abundance of Manganese]] results in increased expression of ZNF614 mRNA (PMID 39836092)
- [manganese chloride results in increased abundance of Manganese] which results in increased expression of ZNF624 mRNA (PMID 39836092)
- [[sodium arsenite results in increased abundance of Arsenic] co-treated with [manganese chloride results in increased abundance of Manganese]] results in increased expression of ZNF626 mRNA (PMID 39836092)
- [manganese chloride results in increased abundance of Manganese] which results in increased expression of ZNF638 mRNA (PMID 39836092)
- [[sodium arsenite results in increased abundance of Arsenic] co-treated with [manganese chloride results in increased abundance of Manganese]] results in increased expression of ZNF649 mRNA (PMID 39836092)
- [manganese chloride results in increased abundance of Manganese] which results in increased expression of ZNF655 mRNA (PMID 39836092)
- [manganese chloride results in increased abundance of Manganese] which results in increased expression of ZNF664 mRNA (PMID 39836092)
- [manganese chloride results in increased abundance of Manganese] which results in increased expression of ZNF669 mRNA (PMID 39836092)
- [[sodium arsenite results in increased abundance of Arsenic] co-treated with [manganese chloride results in increased abundance of Manganese]] results in increased expression of ZNF669 mRNA (PMID 39836092)
- [[sodium arsenite results in increased abundance of Arsenic] co-treated with [manganese chloride results in increased abundance of Manganese]] results in increased expression of ZNF672 mRNA (PMID 39836092)
